Acute recurrent myoglobinuria
KEGG disease H01290
Category: Inherited metabolic disorder

Acute recurrent myoglobinuria is caused by inborn errors of glycogenolysis, mitochondrial fatty acid beta-oxidation, and oxidative phosphorylation. It has been reported that mutations in LPIN1 cause recurrent acute myoglobinuria in childhood.

Genes:
* LPIN1 (lipin 1)

Pathways:
* Glycerolipid metabolism (hsa00561)
* Glycerophospholipid metabolism (hsa00564)

Classification:
* Human diseases in ICD-11 classification > 21 Symptoms, signs or clinical findings, not elsewhere classified > Symptoms, signs or clinical findings of the genitourinary system > Clinical findings on examination of urine, without diagnosis > MF95  Myoglobinuria

Cross-references:
* ICD-11: MF95
* MeSH: C564832
* OMIM: 268200

References:
* Zeharia A et al. Mutations in LPIN1 cause recurrent acute myoglobinuria in childhood. Am J Hum Genet 83:489-94 (2008) PMID:18817903
